# PRMT5 complex (Protein arginine N-methyltransferase 5, PRMT5, UniProt O14744)

Organism: Homo sapiens
EC: 2.1.1.-; 2.1.1.125

## Function
Arginine methyltransferase that can both catalyze the formation of omega-N monomethylarginine (MMA) and symmetrical dimethylarginine (sDMA), with a preference for the formation of MMA. Specifically mediates the symmetrical dimethylation of arginine residues in the small nuclear ribonucleoproteins Sm D1 (SNRPD1) and Sm D3 (SNRPD3); such methylation being required for the assembly and biogenesis of snRNP core particles. Methylates SUPT5H. Mono- and dimethylates arginine residues of myelin basic protein (MBP) in vitro. Plays a role in the assembly of snRNP core particles. May play a role in cytokine-activated transduction pathways. Negatively regulates cyclin E1 promoter activity and cellular proliferation. May regulate the SUPT5H transcriptional elongation properties. May be part of a pathway that is connected to a chloride current, possibly through cytoskeletal rearrangement. Methylates histone H2A and H4 'Arg-3' during germ cell development. Methylates histone H3 'Arg-8', which may repress transcription. Methylates the Piwi proteins (PIWIL1, PIWIL2 and PIWIL4), methylation of Piwi proteins being required for the interaction with Tudor domain-containing proteins and subsequent localization to the meiotic nuage. Methylates RPS10. Attenuates EGF signaling through the MAPK1/MAPK3 pathway acting at 2 levels. First, monomethylates EGFR; this enhances EGFR 'Tyr-1197' phosphorylation and PTPN6 recruitment, eventually leading to reduced SOS1 phosphorylation. Second, methylates RAF1 and probably BRAF, hence destabilizing these 2 signaling proteins and reducing their catalytic activity. Required for induction of E-selectin and VCAM-1, on the endothelial cells surface at sites of inflammation. Methylates HOXA9. Methylates and regulates SRGAP2 which is involved in cell migration and differentiation.